A biochemical reaction

## Equation
(S)-2-Hydroxyacid + NAD+ <=> 2-Oxo acid + NADH + H+

## Compounds
NAD+ (C00003, C21H28N7O14P2)
NADH (C00004, C21H29N7O14P2)
H+ (C00080, H)
2-Oxo acid (C00161, C2HO3R)
(S)-2-Hydroxyacid (C15565, C2H3O3R)

## Substrate-product pairs
NAD+ / NADH (RC00001)
2-Oxo acid / (S)-2-Hydroxyacid (RC00501)

This reaction is (2S)-2-hydroxycarboxylate:NAD+ oxidoreductase.
KEGG reaction R10189

## Enzymes
L-2-hydroxycarboxylate dehydrogenase (NAD+) (EC 1.1.1.337)
L-2-hydroxycarboxylate dehydrogenase [NAD(P)+] (EC 1.1.1.375)

## Cross-references
RHEA: 34558
